Protein: Atr (ataxia telangiectasia and Rad3 related)
Species: Mus musculus
Database: PhosphoSitePlus regulatory sites
Protein type: EC 2.7.11.1; KINASE; Kinase, protein; Membrane protein, integral; Protein kinase, Ser/Thr (non-receptor); Protein kinase, atypical
UniProt: Q9JKK8

Modified sites with a known effect (1):
- S431 phosphorylation: SGNNDEVsPKRRKLS | function: enzymatic activity, induced | PMID 18606816
